Reaction: NADH + D-rhamnulose = 6-Deoxy-D-sorbitol + NAD(+)
Not balanced or not checked.
Compounds:
- NADH (MNXM10; chebi:57945), C21H27N7O14P2, charge -2, SMILES NC(=O)C1=CN([C@@H]2O[C@H](COP(=O)([O-])OP(=O)([O-])OC[C@H]3O[C@@H](N4C=NC5=C4N=CN=C5N)[C@H](O)[C@@H]3O)[C@@H](O)[C@H]2O)C=CC1
- D-rhamnulose (MNXM155061; metacycM:CPD-15219), C6H12O5, charge 0, SMILES C[C@@H](O)[C@@H](O)[C@H](O)C(=O)CO
- 6-Deoxy-D-sorbitol (MNXM164371; sabiorkM:25236)
- NAD(+) (MNXM8; chebi:57540), C21H26N7O14P2, charge -1, SMILES NC(=O)C1=CC=C[N+]([C@@H]2O[C@H](COP(=O)([O-])OP(=O)([O-])OC[C@H]3O[C@@H](N4C=NC5=C4N=CN=C5N)[C@H](O)[C@@H]3O)[C@@H](O)[C@H]2O)=C1

The same reaction in each source database:
- SABIO-RK: NAD+ + 6-Deoxy-D-sorbitol = NADH + H+ + 6-Deoxy-D-fructose

Names: L-iditol 2-dehydrogenase
EC numbers: 1.1.1.14 (L-iditol 2-dehydrogenase)
Source identifiers: SABIO-RK 10344
MetaNetX MNXR129634
